Organism: Homo sapiens
Source: miRTarBase
Content: experimentally tested microRNA to target interactions; genes are those of the organism named

Repressed targets with strong evidence (2):
- COL4A2 (collagen type IV alpha 2 chain): Immunofluorescence, Immunohistochemistry (IHC), RNA-seq, qRT-PCR, Western blotting (site CAACUCCCUUCUCGGGGUGGGAC); PMID 34256779
- HDAC7 (histone deacetylase 7): Immunofluorescence, Immunohistochemistry (IHC), RNA-seq, qRT-PCR, Western blotting (site GACUGAGGGGAAGGGGUGGGAG); PMID 34256779

Weak evidence from CLASH, PMID 23622248 (4):
HNRNPAB ZNF432 DDX1 TMEM41A

Weak evidence from HITS-CLIP, PMID 19536157 (21):
SORBS3, NUP98, STUM, TFDP2, CCDC152, PRKRIP1, ESM1, TRUB2, GPAT4, DHCR24, GTPBP4, FCMR, PXMP4, MAFK, PRKAB1, RNF150, PPP1R12C, LRSAM1, PIGR, GATAD2B, MN1

Weak evidence from HITS-CLIP, PMID 23313552 (13):
AIFM2, BACH1, CSNK2A1, MRPL37, NSUN4, ORAI2, RAB19, SELENOI, SLC27A1, STK38, TEF, TSC22D2, TXK

Weak evidence from HITS-CLIP, PMID 23824327 (63):
- TAF8 (TATA-box binding protein associated factor 8)
- IFT38 (intraflagellar transport 38)
- ZNF500 (zinc finger protein 500)
- TMEM181 (transmembrane protein 181)
- SPAG16 (sperm associated antigen 16)
- PI4K2B (phosphatidylinositol 4-kinase type 2 beta)
- CAPN13 (calpain 13)
- POLR3G (RNA polymerase III subunit G)
- RIPOR2 (RHO family interacting cell polarization regulator 2)
- EZH2 (enhancer of zeste 2 polycomb repressive complex 2 subunit)
- RABIF (RAB interacting factor)
- SLC2A9 (solute carrier family 2 member 9)
- ADK (adenosine kinase)
- TLNRD1 (talin rod domain containing 1)
- LHFPL2 (LHFPL tetraspan subfamily member 2)
- ATF6B (activating transcription factor 6 beta)
- ORMDL2 (ORMDL sphingolipid biosynthesis regulator 2)
- NNT (nicotinamide nucleotide transhydrogenase)
- KLF7 (KLF transcription factor 7)
- HEBP2 (heme binding protein 2)
- PURA (purine rich element binding protein A)
- SLC35E4 (solute carrier family 35 member E4)
- CAPN7 (calpain 7)
- IP6K1 (inositol hexakisphosphate kinase 1)
- EMC7 (ER membrane protein complex subunit 7)
- AMER3 (APC membrane recruitment protein 3)
- GAPVD1 (GTPase activating protein and VPS9 domains 1)
- MCU (mitochondrial calcium uniporter)
- LMAN1 (lectin, mannose binding 1)
- ZCCHC24 (zinc finger CCHC-type containing 24)
- ELAVL3 (ELAV like RNA binding protein 3)
- DNAH10OS (dynein axonemal heavy chain 10 opposite strand)
- PPP1R3D (protein phosphatase 1 regulatory subunit 3D)
- ENPP5 (ectonucleotide pyrophosphatase/phosphodiesterase family member 5)
- KANSL3 (KAT8 regulatory NSL complex subunit 3)
- ZNF507 (zinc finger protein 507)
- RRM2 (ribonucleotide reductase regulatory subunit M2)
- RESF1 (retroelement silencing factor 1)
- WDFY2 (WD repeat and FYVE domain containing 2)
- MTA3 (metastasis associated 1 family member 3)
- POLR3D (RNA polymerase III subunit D)
- RCAN3 (regulator of calcineurin 3)
- CCDC174 (coiled-coil domain containing 174)
- VIPR1 (vasoactive intestinal peptide receptor 1)
- TXNRD3 (thioredoxin reductase 3)
- LMX1B (LIM homeobox transcription factor 1 beta)
- CD200 (CD200 molecule)
- CISD1 (CDGSH iron sulfur domain 1)
- ANGPTL7 (angiopoietin like 7)
- PHETA2 (PH domain containing endocytic trafficking adaptor 2)
- SPIN3 (spindlin family member 3)
- ABHD2 (abhydrolase domain containing 2, acylglycerol lipase)
- NDNF (neuron derived neurotrophic factor)
- METTL16 (methyltransferase 16, RNA N6-adenosine)
- IKZF2 (IKAROS family zinc finger 2)
- GAN (gigaxonin)
- ZNF207 (zinc finger protein 207)
- CNNM2 (cyclin and CBS domain divalent metal cation transport mediator 2)
- MGST3 (microsomal glutathione S-transferase 3)
- ABI2 (abl interactor 2)
- ERGIC1 (endoplasmic reticulum-golgi intermediate compartment 1)
- GSTCD (glutathione S-transferase C-terminal domain containing)
- FPR1 (formyl peptide receptor 1)

Weak evidence from HITS-CLIP, PMID 27418678 (1):
- CACNA1A (calcium voltage-gated channel subunit alpha1 A)

Weak evidence from PAR-CLIP, PMID 20371350 (11):
WBP11, SLC31A1, GCC1, TRPM3, SCD, MKNK2, PRNP, KIF21A, E2F3, KIF3A, ZNF367

Weak evidence from PAR-CLIP, PMID 21572407 (11):
- ARHGEF26 (Rho guanine nucleotide exchange factor 26)
- BCAS4 (breast carcinoma amplified sequence 4)
- CEP89 (centrosomal protein 89)
- KRABD4 (KRAB domain containing 4)
- LCLAT1 (lysocardiolipin acyltransferase 1)
- MIS18A (MIS18 kinetochore protein A)
- OSBPL1A (oxysterol binding protein like 1A)
- PRDM4 (PR/SET domain 4)
- TIMM8A (translocase of inner mitochondrial membrane 8A)
- TOMM20 (translocase of outer mitochondrial membrane 20)
- ZC3H12C (zinc finger CCCH-type containing 12C)

Weak evidence from PAR-CLIP, PMID 22012620 (16):
SKIDA1, RPS27, CMTM6, KIFC1, AMDHD2, HLA-DOB, SLC25A42, TNFSF14, UNC119B, BRD7, TMED3, ICMT, MCFD2, PALM2AKAP2, ACKR5, VPS4A

Weak evidence from PAR-CLIP, PMID 22291592 (3):
- SLC1A5 (solute carrier family 1 member 5)
- GABRB1 (gamma-aminobutyric acid type A receptor subunit beta1)
- ARL6IP6 (ARF like GTPase 6 interacting protein 6)

Weak evidence from PAR-CLIP, PMID 23446348 (3):
- TNK2 (tyrosine kinase non receptor 2)
- F2 (coagulation factor II, thrombin)
- RSL1D1 (ribosomal L1 domain containing 1)

Weak evidence from PAR-CLIP, PMID 23592263 (11):
SLC7A5 PSAT1 REL GNPNAT1 AUTS8 ZNF618 UNC13A L2HGDH CNNM4 BTG2 NUFIP2

Weak evidence from PAR-CLIP, PMID 24398324 (1):
C3orf38

Weak evidence from PAR-CLIP, PMID 26701625 (2):
- LMNB2 (lamin B2)
- RUSF1 (RUS family member 1)

Weak evidence from PAR-CLIP, PMID 27292025 (2):
CERT1, NUDT9

microRNA: hsa-miR-1260a
